Uracil Diphosphate (cpd30012) in ModelSEED biochemistry

Formed in:
- 50 Glucose-1-phosphate + 50 Uracil Triphosphate <=> 50 PPi + Starch + 50 Uracil Diphosphate (rxn33895, EC 2.7.7.9)
- H2O + UDP-galactose + Glycerol-3-phosphate + 2 d <=> Phosphate + 2 CoA + MGDG + Uracil Diphosphate (rxn33922, EC 2.3.1.15, 2.3.1.51)
- H2O + 2 UDP-galactose + Glycerol-3-phosphate + 2 d <=> Phosphate + 2 CoA + 2,3-Di-O-acyl-1-O-(6-O-alpha-D-galactosyl-beta-D-galactosyl)-D- glycerol + 2 Uracil Diphosphate (rxn33923, EC 2.3.1.15, 2.3.1.51)
- H2O + Glycerol-3-phosphate + UDP-6-sulfoquinovose + 2 d <=> Phosphate + 2 CoA + Sulfoquinovosyldiacyglycerol + Uracil Diphosphate (rxn33924, EC 2.3.1.15, 2.3.1.51)
- ATP + Uracil Monophosphate <=> ADP + Uracil Diphosphate (rxn34030, EC 2.7.4.-)
Consumed in:
- ATP + Uracil Diphosphate <=> ADP + Uracil Triphosphate (rxn34032, EC 2.7.4.6)
- Uracil Diphosphate + ReThio <=> H2O + Deoxy-UDP + ThioS (rxn34047, EC 1.17.4.1)